Okenone (cpd14996) in ModelSEED biochemistry

formula C41H54O2, charge 0, mass 582.0; SMILES COC(C)(C)CCC(=O)/C(C)=C/C=C/C(C)=C/C=C/C(C)=C/C=C/C=C(C)/C=C/C=C(C)/C=C/c1ccc(C)c(C)c1C; InChIKey FSQZIFSGNDUYRQ-TYKRLFMMSA-N

Synonyms: 1'-methoxy-1',2'-dihydro-chi,psi-caroten-4'-one

KEGG C16280; MetaCyc CPD-17304

Formed in:
- Thiothece-474 => 4 H+ + Okenone (rxn07640)
- Thiothece-474 + 2 Acceptor <=> Okenone + 2 Donor-H2 (rxn43128)